Organism: Streptococcus lutetiensis 033
Source: CollecTF

Activated targets (2):
Operon KE3_0819 to KE3_0820
  - KE3_0819: site TGAAAGCGATTTATC at NC_021900.1:776750-776764, qRT-PCR [RNA], Visual sequence inspection, PMID 18565772
  - KE3_0820

Regulon: CcpA regulon
Regulator gene: S5RJF3
